pyridoxal isonicotinoyl hydrazone
Homo sapiens, Comparative Toxicogenomics Database, MeSH C021079

Pyridoxal isonicotinoyl hydrazone results in increased expression of mRNA:
- CYP7A1 (PMID 32673658)

Pyridoxal isonicotinoyl hydrazone results in decreased expression of protein:
- FECH (PMID 30517741)

Pyridoxal isonicotinoyl hydrazone results in decreased expression of mRNA:
- NR0B2 (PMID 32673658)

Pyridoxal isonicotinoyl hydrazone results in decreased activity of protein:
- NR1H4 (PMID 32673658)

Interactions in context:
- ferric chloride inhibits the reaction [pyridoxal isonicotinoyl hydrazone results in decreased expression of FECH protein] (PMID 30517741)
- [pyridoxal isonicotinoyl hydrazone results in decreased abundance of Iron] which results in decreased expression of FECH protein (PMID 30517741)

Effects on cell and tissue processes:
- pyridoxal isonicotinoyl hydrazone inhibits the reaction [obeticholic acid results in decreased cellular metabolic process], in Hepatocytes, Cells, Cultured (PMID 35267068)
- pyridoxal isonicotinoyl hydrazone inhibits the reaction [obeticholic acid results in decreased cellular metabolic process], in Hep G2 Cells (PMID 35267068)
- pyridoxal isonicotinoyl hydrazone inhibits the reaction [PX-102 results in decreased cellular metabolic process], in Hepatocytes, Cells, Cultured (PMID 35267068)
- pyridoxal isonicotinoyl hydrazone inhibits the reaction [PX-102 results in decreased cellular metabolic process], in Hep G2 Cells (PMID 35267068)
- pyridoxal isonicotinoyl hydrazone results in increased iron ion export across plasma membrane, in Brain, Cell Line, Tumor (PMID 21750178)
- pyridoxal isonicotinoyl hydrazone results in increased iron ion export across plasma membrane, in MCF-7 Cells (PMID 21750178)
- pyridoxal isonicotinoyl hydrazone results in increased iron ion export across plasma membrane, in Human Umbilical Vein Endothelial Cells (PMID 21750178)
- [[Isoniazid results in increased abundance of pyridoxal isonicotinoyl hydrazone] which results in decreased abundance of Iron] which affects regulation of heme biosynthetic process, in Hepatocytes (PMID 30517741)
